Involvement of Polyunsaturated Fatty Acids in Apoptosis Mechanisms and Their Implications in Cancer
The Involvement of Polyunsaturated Fatty Acids in Apoptosis Mechanisms and Their Implications in Cancer. Mayra Montecillo-Aguado, et al. Int J Mol Sci. 2023 Jul;24(14):11691. PMC10380946, F1

Principal mechanism of apoptosis activation. (A) Activation of extrinsic pathway occurs through ligand binding to death receptors (FAS, TRAIL-R, or TNFR1), subsequently mediates bind of adapter proteins (FADD or TRADD) building DISC, activating caspase-8/-10 and -3. (B) Several stimuli trigger intrinsic pathway like cytokine deprivation, increase generation of ROS, DNA damage, and ER stress (blue arrow), causing MOMP that leads to the release of the mitochondrial proteins [cytochrome c (red dots), Smac (blue dots)], and subsequent activation of initiator caspase-9 and executioners caspases-3, -6, and -7 concluding in apoptosis. (C) There is crosstalk between the extrinsic and intrinsic pathways through the cleavage of caspase-8, which generates a tBid. tBid triggers MOMP, amplifying the apoptotic signal. FAS: Fas cell surface death receptor. TRAIL-R: TNF-related apoptosis-inducing ligand receptor. TNFR1: TNF receptor superfamily member 1A. FADD: FAS-associated death domain protein. TRADD: TNFR-associated death domain protein. DISC: Death-inducing signaling complex. ROS: Reactive oxygen species. DNA: Deoxyribonucleic acid. ER: Endoplasmic reticulum. MOMP: Mitochondrial outer membrane permeabilization. tBid: Truncated form of Bid.

Text mining of the figure suggests these Homo sapiens genes: BID, APAF1, BAX, BAD
